EC 2.4.99.27: O-antigen polymerase Wzy

Reaction catalysed:
- n lipid-linked O-antigen repeat units = a lipid-linked O antigen + (n-1) polyisoprenyl diphosphate
Other names: Wzy O-antigen polymerase; Wzy polymerase
Comments:
- The Wzy-type polymerase polymerizes O antigen repeat unit oligosaccharides that are anchored to the periplasmic face of the inner membrane, forming an O antigen polysaccharide that is still anchored to the membrane.
- A Wzz chain length regulator (sometimes referred to as an O-antigen co-polymerase) normally interacts with Wzy to confer a distinctive modal chain length distribution.
- The resultant polysaccharide is transferred from the membrane anchor to the lipid A-core oligosaccharide by EC 2.4.99.26 forming a complete lipopolysaccharide structure.
- There is an enormous diversity of O antigen polymerases with different specificities, reflecting the variability in the structure and composition of O-antigens.
Class: Transferases (EC 2.-.-.-) > Glycosyltransferases (EC 2.4.-.-) > Transferring other glycosyl groups (EC 2.4.99.-)
Pathways recorded on its proteins:
- Bacterial outer membrane biogenesis; LPS O-antigen biosynthesis (7)

Swiss-Prot proteins (7 in 7 organisms):
- Escherichia coli: wzy (Q58YW1)
- Pseudomonas aeruginosa (strain ATCC 15692 / DSM 22644 / CIP 104116 / JCM 14847 / LMG 12228 / 1C / PRS 101 / PAO1): wzy (G3XCW3)
- Salmonella muenchen: rfc (Q00474)
- Salmonella typhi: rfc (P0A236)
- Salmonella typhimurium (strain LT2 / SGSC1412 / ATCC 700720): rfc (P0A235)
- Shigella dysenteriae: wzy (Q03584)
- Shigella flexneri: wzy (P37784)
